Strictosidine (cpd02193) in ModelSEED biochemistry

formula C27H35N2O9, charge 1, mass 530.0; SMILES C=C[C@H]1[C@H](O[C@@H]2O[C@H](CO)[C@@H](O)[C@H](O)[C@H]2O)OC=C(C(=O)OC)[C@H]1C[C@@H]1[NH2+]CCc2c1[nH]c1ccccc21; InChIKey XBAMJZTXGWPTRM-NTXHKPOFSA-O

Synonyms: (2S,3R,4S)-5-(methoxycarbonyl)-4-[(1S)-2,3,4,9-tetrahydro-1H-beta-carbolin-2-ium-1-ylmethyl]-3-vinyl-3,4-dihydro-2H-pyran-2-yl beta-D-glucopyranoside; 3-alpha(S)-Strictosidine; 3-alpha(S)-strictosidine; 3alpha(S)-strictosidine; 3alpha(S)-strictosidinium; 3alpha(S)-strictosidinium cation

KEGG C03470; MetaCyc STRICTOSIDINE; ChEBI 58193

Formed in:
- Tryptamine + Secologanin => H2O + Strictosidine (rxn02655, EC 4.3.3.2)
- Strictosamide => Strictosidine (rxn12131)
- Strychnine => Strictosidine (rxn12138)
- Corynantheal => Strictosidine (rxn12139)
Consumed in:
- H2O + Strictosidine => D-Glucose + Strictosidine aglycone (rxn02704, EC 3.2.1.105)
- Strictosidine <=> Indole alkaloid (rxn06622)
- H2O + Strictosidine <=> beta-D-Glucose + Strictosidine aglycone (rxn15431, EC 3.2.1.105)
- H2O + Strictosidine <=> Strictosidine aglycone + alpha-D-Glucose (rxn15432, EC 3.2.1.105)
- Strictosidine => 2 H2O + CO2 + Strictosamide (rxn21164)
- H2O + Strictosidine => CO2 + 7 H+ + Strictosamide (rxn45589)